One subsystem of iECO26_1355, a genome-scale metabolic model of Escherichia coli O26:H11 str. 11368: 9 reactions and 8 genes.

- 4-Hydroxyphenylacetate + H+ + NADH + O2 → 3-4-Dihydroxyphenylacetate + H2O + NAD+ in the cytosol. 4 hydroxyphenylacetate 3 monooxygenase nadh (EC 1.14.14.9), encoded by hpaC [ECO26_5548] or hpaB [ECO26_5549].
- 3-4-Dihydroxyphenylacetate + O2 → 2-Hydroxy-5-carboxymethylmuconate-Semialdehyde + H+ in the cytosol. 3 4 dihydroxyphenylacetate 2 3 dioxygenase (EC 1.13.11.15), encoded by hpaD [ECO26_5555].
- 2-Hydroxy-5-carboxymethylmuconate-Semialdehyde + H2O + NAD+ → 5-Carboxymethyl-2-hydroxymuconate + 2 H+ + NADH in the cytosol. 4 carboxy 2 hydroxymuconate 6 semialdehyde dehydrogenase (EC 1.1.1.312, 1.2.1.60), encoded by hpaE [ECO26_5556].
- 5-Carboxymethyl-2-hydroxymuconate → 5-Carboxy-2-oxohept-3-enedioate in the cytosol. 5 carboxymethyl 2 hydroxymuconate delta isomerase (EC 5.3.3.10), encoded by hpaF [ECO26_5554].
- 5-Carboxy-2-oxohept-3-enedioate + H+ → 2-Hydroxyhepta-2-4-dienedioate + CO2 in the cytosol. 5 carboxy 2 oxohept 3 enedioate decarboxylation, encoded by hpcE [ECO26_5557].
- 2-Hydroxyhepta-2-4-dienedioate + H2O → 4-Hydroxy-2-ketopimelate in the cytosol. 2hh24dd hydratase, encoded by hpaH [ECO26_5553].
- 4-Hydroxy-2-ketopimelate → Pyruvate + Succinic semialdehyde in the cytosol. 4h2kpi Lyase (EC 4.1.2.52), encoded by hpaI [ECO26_5552].
- 4-Hydroxyphenylacetate + FADH2 + O2 → 3-4-Dihydroxyphenylacetate + FAD + H2O in the cytosol. 4 hydroxyphenylacetate 3 monooxygenase FADH2 (EC 1.14.14.9), encoded by hpaB [ECO26_5549].
- FAD + H+ + NADH → FADH2 + NAD+ in the cytosol. FAD reductase (EC 1.5.1.37, 1.5.1.36, 1.5.1.45), encoded by hpaC [ECO26_5548].

Subsystem: 4 hydroxyphenylacetate catabolism